EC 5.2.1.5: linoleate isomerase

Class: Isomerases (EC 5.-.-.-) > Cis-trans-isomerases (EC 5.2.-.-) > Cis-trans isomerases (EC 5.2.1.-)
Reaction catalysed:
- (9Z,12Z)-octadecadienoate = (9Z,11E)-octadecadienoate
Rhea reactions: (9Z,12Z)-octadecadienoate = (9Z,11E)-octadecadienoate (RHEA:17381)
